Organism: Photobacterium profundum (strain SS9)

Sub-pathway: (R)-pantoate from 3-methyl-2-oxobutanoate
Step 1 of 2: 3-methyl-2-oxobutanoate hydroxymethyltransferase, gene panB (PBPRA3175), UniProt Q6LMJ6, EC 2.1.2.11
  (6R)-5,10-methylene-5,6,7,8-tetrahydrofolate + 3-methyl-2-oxobutanoate + H2O = 2-dehydropantoate + (6S)-5,6,7,8-tetrahydrofolate [RHEA:11824]
  Cofactors: Mg(2+)
  Location: Cytoplasm
  Evidence for the pathway: by sequence model

Sub-pathway: (R)-pantothenate from (R)-pantoate and beta-alanine
Step 1 of 1: Pantothenate synthetase, gene panC (PBPRA3176), UniProt Q6LMJ5, EC 6.3.2.1
  (R)-pantoate + beta-alanine + ATP = (R)-pantothenate + AMP + diphosphate + H(+) [RHEA:10912]
  Location: Cytoplasm
  Function: Catalyzes the condensation of pantoate with beta-alanine in an ATP-dependent reaction via a pantoyl-adenylate intermediate.
  Evidence for the pathway: by sequence model

Pathway: (R)-pantothenate biosynthesis (cofactor biosynthesis) in Photobacterium profundum (strain SS9).
